Protein complexes predicted from mass spectrometry experiments, hu.MAP 3.0, confidence level 1 of 6 (1 is the highest)
Organism: Homo sapiens

Complex 02400.1: VCPIP1, PLAAT5
Complex 02401.1: KCNB1, MMP19
Complex 02402.1: ZNF518A, CDH23
Complex 02403.1: RSBN1L, SRRM2
Complex 02404.1: HACL2, TMEM131L, ACSL3, GBA2
Complex 02405.1: CD3D, OSGEPL1
Complex 02406.1: METTL18, GRWD1
Complex 02407.1: TRERF1, DNTTIP1
Complex 02408.1: RNF19B, ARL17A, WDR11
Complex 02409.1: DGKG, DGKD, ZC2HC1A
Complex 02410.1: IDO2, KLF12
Complex 02411.1: GABRG2, GABRG1
Complex 02412.1: NEDD4, HECW1, ARRDC1, FAIM2
Complex 02413.1: FBXO28, TMCC3
Complex 02414.1: RNASE2, RNH1, HOXA6, RNASE4, HOXA4, ILKAP, ZNF282
Complex 02415.1: RFX1, RFX2, RFX3
Complex 02416.1: CNGA3, ACBD4
Complex 02417.1: SBF1, MTMR1
Complex 02418.1: DIRAS3, DCAF10, SNX11
Complex 02419.1: FCHO2, AP2M1, CALCOCO1
Complex 02420.1: ATP2C2, C5orf24
Complex 02421.1: FGF16, FGF9, FGF20
Complex 02422.1: CCDC70, RBMXL1, SLTM
Complex 02423.1: CDC14B, TRIM36
Complex 02424.1: MAP3K14, IKBKG
Complex 02425.1: PDE4A, PDE4B, PDE4D
Complex 02426.1: TNRC6A, AGO3, AGO2, AGO1
Complex 02427.1: SFTPA2, NKIRAS1
Complex 02428.1: FOXN3, ALOX15B, CCNO, AK3
Complex 02429.1: NPTX2, UBASH3B, MSRA
Complex 02430.1: CCDC125, LURAP1
Complex 02431.1: ACADVL, DHRS4L2, DHRS4
Complex 02432.1: MLH1, PMS1, PMS2, BRIP1, MLH3, FAN1
Complex 02433.1: ZFY, NSD1
Complex 02434.1: CDO1, LRRC58
Complex 02435.1: NPPB, NUDT6, THNSL1, ISCA1
Complex 02436.1: TCF15, AS3MT
Complex 02437.1: TREM1, TCF20
Complex 02438.1: NPIPB7, S1PR2, C8G
Complex 02439.1: MRPL38, MRPL48, MRPL44, MRPL47, MRPS18A, MRPL39
